FAM13C (Homo sapiens): relations recorded in Comparative Toxicogenomics Database
This database curates links between chemicals and genes. Its gene-to-gene pairs are inferred by rule, often only because both genes are linked to the same chemical, so the cited papers may not show a direct effect.

FAM13C has its expression controlled by NOG [PMID 27188386]; PIK3CA [PMID 20453058].
FAM13C is affected by (-)-demecolcine [PMID 23649840]; 17beta-hydroxy-5alpha-androstan-3-one [PMID 29581250]; 2,3,7,8-tetrachlorodibenzodioxine [PMID 21296121]; N-methyl-4-phenylpyridinium [PMID 24810058]; Vincristine [PMID 23649840]; aflatoxin B1 [PMID 27153756]; benzo[a]pyrene [PMID 20106945, 21569818, 21632981, 22316170, 27901495]; cisplatin [PMID 27392435]; cyclosporin A [PMID 20106945, 25562108, 27989131]; dorsomorphin [PMID 27188386]; ethyl methanesulfonate [PMID 23649840]; formaldehyde [PMID 23649840, 28937961]; gallic acid [PMID 34408198]; mercury dibromide [PMID 26272509, 27188386]; methyl methanesulfonate [PMID 23649840]; nickel atom [PMID 25583101]; panobinostat [PMID 26272509, 27188386]; paracetamol [PMID 29067470]; phenylmercury acetate [PMID 26272509, 27188386]; quercetin [PMID 21632981]; quinolin-8-ol [PMID 21632981]; trichostatin A [PMID 24935251, 26272509, 27188386]; triclosan [PMID 30510588]; tris(2-butoxyethyl) phosphate [PMID 29024780]; urethane [PMID 28818685].
FAM13C is affected by valproic acid [PMID 23179753, 24383497, 24935251, 26272509, 27188386, 29154799]; vorinostat [PMID 26272509, 27188386].